LUC7L2: innate immunity interactions
Curated in InnateDB. Organism: Homo sapiens.

APP interacts with LUC7L2 (physical association). protein array, PMID 21832049
EZH2 interacts with LUC7L2 (physical association). anti bait coimmunoprecipitation, epithelial cell, prostate gland, PMID 24457600; affinity chromatography technology, PMID 24457600
IKBKG interacts with LUC7L2 (physical association). protein array, PMID 20098747
Phosphorylation of LUC7L2 by SRPK2 (phosphorylation reaction; SRPK2 as enzyme, LUC7L2 as enzyme target). protein kinase assay, PMID 23602568
Phosphorylation of LUC7L2 by SRPK1 (phosphorylation reaction; SRPK1 as enzyme, LUC7L2 as enzyme target). protein kinase assay, PMID 23602568
RNF2 interacts with LUC7L2 (physical association). anti bait coimmunoprecipitation, epithelial cell, prostate gland, PMID 24457600; affinity chromatography technology, PMID 24457600
SUZ12 interacts with LUC7L2 (physical association). anti bait coimmunoprecipitation, epithelial cell, prostate gland, PMID 24457600; affinity chromatography technology, PMID 24457600
ZRANB2 interacts with LUC7L2 (physical association). anti tag coimmunoprecipitation, epithelial cell, embryonic kidney cell line, PMID 26186194